Cellulose (part 8 of 17)
Mus musculus, Comparative Toxicogenomics Database, MeSH D002482

- [perfluorooctane sulfonic acid co-treated with Cellulose] results in increased expression of ILDR2 mRNA (PMID 36331819)
- [perfluorooctane sulfonic acid co-treated with Cellulose] results in increased expression of IMMP2L mRNA (PMID 36331819)
- [perfluorooctane sulfonic acid co-treated with Cellulose] results in increased expression of IMMT mRNA (PMID 36331819)
- [perfluorooctane sulfonic acid co-treated with Cellulose] results in decreased expression of IMPA1 mRNA (PMID 36331819)
- [perfluorooctane sulfonic acid co-treated with Cellulose] results in increased expression of IMPACT mRNA (PMID 36331819)
- [perfluorooctane sulfonic acid co-treated with Cellulose] results in increased expression of INF2 mRNA (PMID 36331819)
- [perfluorooctane sulfonic acid co-treated with Cellulose] results in decreased expression of INHBA mRNA (PMID 36331819)
- [perfluorooctane sulfonic acid co-treated with Cellulose] results in decreased expression of INHBC mRNA (PMID 36331819)
- [perfluorooctane sulfonic acid co-treated with Cellulose] results in decreased expression of INHBE mRNA (PMID 36331819)
- [perfluorooctane sulfonic acid co-treated with Cellulose] results in decreased expression of INKA2 mRNA (PMID 36331819)
- [perfluorooctane sulfonic acid co-treated with Cellulose] results in increased expression of INMT mRNA (PMID 36331819)
- [perfluorooctane sulfonic acid co-treated with Cellulose] results in decreased expression of INPP5B mRNA (PMID 36331819)
- [perfluorooctane sulfonic acid co-treated with Cellulose] results in decreased expression of INSIG2 mRNA (PMID 36331819)
- [perfluorooctane sulfonic acid co-treated with Cellulose] results in increased expression of INSL6 mRNA (PMID 36331819)
- [perfluorooctane sulfonic acid co-treated with Cellulose] results in decreased expression of INSR mRNA (PMID 36331819)
- [perfluorooctane sulfonic acid co-treated with Cellulose] results in increased expression of INSYN1 mRNA (PMID 36331819)
- [perfluorooctane sulfonic acid co-treated with Cellulose] results in decreased expression of INTS8 mRNA (PMID 36331819)
- [perfluorooctane sulfonic acid co-treated with Cellulose] results in decreased expression of IP6K1 mRNA (PMID 36331819)
- [perfluorooctane sulfonic acid co-treated with Cellulose] results in increased expression of IPO4 mRNA (PMID 36331819)
- [perfluorooctane sulfonic acid co-treated with Cellulose] results in increased expression of IPO5 mRNA (PMID 36331819)
- [perfluorooctane sulfonic acid co-treated with Cellulose] results in decreased expression of IPO8 mRNA (PMID 36331819)
- [perfluorooctane sulfonic acid co-treated with Cellulose] results in increased expression of IQCB1 mRNA (PMID 36331819)
- [perfluorooctane sulfonic acid co-treated with Cellulose] results in increased expression of IQCC mRNA (PMID 36331819)
- [perfluorooctane sulfonic acid co-treated with Cellulose] results in increased expression of IQGAP1 mRNA (PMID 36331819)
- [perfluorooctane sulfonic acid co-treated with Cellulose] results in decreased expression of IQGAP2 mRNA (PMID 36331819)
- [perfluorooctane sulfonic acid co-treated with Cellulose] results in increased expression of IQGAP3 mRNA (PMID 36331819)
- [perfluorooctane sulfonic acid co-treated with Cellulose] results in increased expression of IQSEC2 mRNA (PMID 36331819)
- [perfluorooctane sulfonic acid co-treated with Cellulose] results in increased expression of IRAK1BP1 mRNA (PMID 36331819)
- [perfluorooctane sulfonic acid co-treated with Cellulose] results in decreased expression of IRAK2 mRNA (PMID 36331819)
- [perfluorooctane sulfonic acid co-treated with Cellulose] results in decreased expression of IRF2BP2 mRNA (PMID 36331819)
- [perfluorooctane sulfonic acid co-treated with Cellulose] results in decreased expression of IRF6 mRNA (PMID 36331819)
- [perfluorooctane sulfonic acid co-treated with Cellulose] results in decreased expression of IRF7 mRNA (PMID 36331819)
- [perfluorooctane sulfonic acid co-treated with Cellulose] results in decreased expression of IRF9 mRNA (PMID 36331819)
- [perfluorooctane sulfonic acid co-treated with Cellulose] results in decreased expression of IRGM2 mRNA (PMID 36331819)
- [perfluorooctane sulfonic acid co-treated with Cellulose] results in decreased expression of IRS1 mRNA (PMID 36331819)
- [perfluorooctane sulfonic acid co-treated with Cellulose] results in decreased expression of IRS2 mRNA (PMID 36331819)
- [perfluorooctane sulfonic acid co-treated with Cellulose] results in decreased expression of IRX1 mRNA (PMID 36331819)
- [perfluorooctane sulfonic acid co-treated with Cellulose] results in increased expression of ISCU mRNA (PMID 36331819)
- [perfluorooctane sulfonic acid co-treated with Cellulose] results in decreased expression of ISG15 mRNA (PMID 36331819)
- [perfluorooctane sulfonic acid co-treated with Cellulose] results in decreased expression of ISOC1 mRNA (PMID 36331819)
- [perfluorooctane sulfonic acid co-treated with Cellulose] results in decreased expression of ISOC2A mRNA (PMID 36331819)
- [perfluorooctane sulfonic acid co-treated with Cellulose] results in increased expression of ISOC2B mRNA (PMID 36331819)
- [perfluorooctane sulfonic acid co-treated with Cellulose] results in decreased expression of ITCH mRNA (PMID 36331819)
- [perfluorooctane sulfonic acid co-treated with Cellulose] results in increased expression of ITFG2 mRNA (PMID 36331819)
- [perfluorooctane sulfonic acid co-treated with Cellulose] results in increased expression of ITGA6 mRNA (PMID 36331819)
- [perfluorooctane sulfonic acid co-treated with Cellulose] results in decreased expression of ITGA7 mRNA (PMID 36331819)
- [perfluorooctane sulfonic acid co-treated with Cellulose] results in increased expression of ITGA8 mRNA (PMID 36331819)
- [perfluorooctane sulfonic acid co-treated with Cellulose] results in increased expression of ITGB2 mRNA (PMID 36331819)
- [perfluorooctane sulfonic acid co-treated with Cellulose] results in increased expression of ITGBL1 mRNA (PMID 36331819)
- [perfluorooctane sulfonic acid co-treated with Cellulose] results in decreased expression of ITIH1 mRNA (PMID 36331819)
- [perfluorooctane sulfonic acid co-treated with Cellulose] results in decreased expression of ITIH2 mRNA (PMID 36331819)
- [perfluorooctane sulfonic acid co-treated with Cellulose] results in decreased expression of ITIH3 mRNA (PMID 36331819)
- [perfluorooctane sulfonic acid co-treated with Cellulose] results in decreased expression of ITIH4 mRNA (PMID 36331819)
- [perfluorooctane sulfonic acid co-treated with Cellulose] results in increased expression of ITIH5 mRNA (PMID 36331819)
- [perfluorooctane sulfonic acid co-treated with Cellulose] results in decreased expression of ITK mRNA (PMID 36331819)
- [perfluorooctane sulfonic acid co-treated with Cellulose] results in decreased expression of ITPR1 mRNA (PMID 36331819)
- [perfluorooctane sulfonic acid co-treated with Cellulose] results in decreased expression of ITPR2 mRNA (PMID 36331819)
- [perfluorooctane sulfonic acid co-treated with Cellulose] results in increased expression of ITPR3 mRNA (PMID 36331819)
- [perfluorooctane sulfonic acid co-treated with Cellulose] results in decreased expression of ITSN1 mRNA (PMID 36331819)
- [perfluorooctane sulfonic acid co-treated with Cellulose] results in increased expression of IVL mRNA (PMID 36331819)
- [perfluorooctane sulfonic acid co-treated with Cellulose] results in decreased expression of IYD mRNA (PMID 36331819)
- [perfluorooctane sulfonic acid co-treated with Cellulose] results in increased expression of JAZF1 mRNA (PMID 36331819)
- [perfluorooctane sulfonic acid co-treated with Cellulose] results in increased expression of JOSD2 mRNA (PMID 36331819)
- [perfluorooctane sulfonic acid co-treated with Cellulose] results in decreased expression of JTB mRNA (PMID 36331819)
- [perfluorooctane sulfonic acid co-treated with Cellulose] results in decreased expression of JUNB mRNA (PMID 36331819)
- [perfluorooctane sulfonic acid co-treated with Cellulose] results in increased expression of JUP mRNA (PMID 36331819)
- [perfluorooctane sulfonic acid co-treated with Cellulose] results in decreased expression of KANK1 mRNA (PMID 36331819)
- [perfluorooctane sulfonic acid co-treated with Cellulose] results in decreased expression of KAT2B mRNA (PMID 36331819)
- [perfluorooctane sulfonic acid co-treated with Cellulose] results in increased expression of KAZN mRNA (PMID 36331819)
- [perfluorooctane sulfonic acid co-treated with Cellulose] results in decreased expression of KBTBD4 mRNA (PMID 36331819)
- [perfluorooctane sulfonic acid co-treated with Cellulose] results in decreased expression of KCNC3 mRNA (PMID 36331819)
- [perfluorooctane sulfonic acid co-treated with Cellulose] results in increased expression of KCNE3 mRNA (PMID 36331819)
- [perfluorooctane sulfonic acid co-treated with Cellulose] results in increased expression of KCNH7 mRNA (PMID 36331819)
- [perfluorooctane sulfonic acid co-treated with Cellulose] results in decreased expression of KCNK10 mRNA (PMID 36331819)
- [perfluorooctane sulfonic acid co-treated with Cellulose] results in decreased expression of KCNT2 mRNA (PMID 36331819)
- [perfluorooctane sulfonic acid co-treated with Cellulose] results in decreased expression of KCTD17 mRNA (PMID 36331819)
- [perfluorooctane sulfonic acid co-treated with Cellulose] results in decreased expression of KCTD21 mRNA (PMID 36331819)
- [perfluorooctane sulfonic acid co-treated with Cellulose] results in increased expression of KDF1 mRNA (PMID 36331819)
- [perfluorooctane sulfonic acid co-treated with Cellulose] results in decreased expression of KDM2A mRNA (PMID 36331819)
- [perfluorooctane sulfonic acid co-treated with Cellulose] results in decreased expression of KDM4A mRNA (PMID 36331819)
- [perfluorooctane sulfonic acid co-treated with Cellulose] results in decreased expression of KDM4C mRNA (PMID 36331819)
- [perfluorooctane sulfonic acid co-treated with Cellulose] results in decreased expression of KDM5C mRNA (PMID 36331819)
- [perfluorooctane sulfonic acid co-treated with Cellulose] results in decreased expression of KDM7A mRNA (PMID 36331819)
- [perfluorooctane sulfonic acid co-treated with Cellulose] results in increased expression of KDSR mRNA (PMID 36331819)
- [perfluorooctane sulfonic acid co-treated with Cellulose] results in decreased expression of KHK mRNA (PMID 36331819)
- [perfluorooctane sulfonic acid co-treated with Cellulose] results in decreased expression of KHNYN mRNA (PMID 36331819)
- [perfluorooctane sulfonic acid co-treated with Cellulose] results in decreased expression of KIDINS220 mRNA (PMID 36331819)
- [perfluorooctane sulfonic acid co-treated with Cellulose] results in decreased expression of KIF13B mRNA (PMID 36331819)
- [perfluorooctane sulfonic acid co-treated with Cellulose] results in increased expression of KIF14 mRNA (PMID 36331819)
- [perfluorooctane sulfonic acid co-treated with Cellulose] results in decreased expression of KIF1B mRNA (PMID 36331819)
- [perfluorooctane sulfonic acid co-treated with Cellulose] results in decreased expression of KIF1C mRNA (PMID 36331819)
- [perfluorooctane sulfonic acid co-treated with Cellulose] results in increased expression of KIF20B mRNA (PMID 36331819)
- [perfluorooctane sulfonic acid co-treated with Cellulose] results in increased expression of KIF22 mRNA (PMID 36331819)
- [perfluorooctane sulfonic acid co-treated with Cellulose] results in increased expression of KIF3A mRNA (PMID 36331819)
- [perfluorooctane sulfonic acid co-treated with Cellulose] results in increased expression of KIF4 mRNA (PMID 36331819)
- [perfluorooctane sulfonic acid co-treated with Cellulose] results in decreased expression of KIT mRNA (PMID 36331819)
- [perfluorooctane sulfonic acid co-treated with Cellulose] results in decreased expression of KLB mRNA (PMID 36331819)
- [perfluorooctane sulfonic acid co-treated with Cellulose] results in increased expression of KLC4 mRNA (PMID 36331819)
- [perfluorooctane sulfonic acid co-treated with Cellulose] results in decreased expression of KLF10 mRNA (PMID 36331819)
- [perfluorooctane sulfonic acid co-treated with Cellulose] results in increased expression of KLF6 mRNA (PMID 36331819)
- [perfluorooctane sulfonic acid co-treated with Cellulose] results in decreased expression of KLF9 mRNA (PMID 36331819)
- [perfluorooctane sulfonic acid co-treated with Cellulose] results in decreased expression of KLHDC3 mRNA (PMID 36331819)
- [perfluorooctane sulfonic acid co-treated with Cellulose] results in decreased expression of KLHDC7A mRNA (PMID 36331819)
- [perfluorooctane sulfonic acid co-treated with Cellulose] results in decreased expression of KLHDC8A mRNA (PMID 36331819)
- [perfluorooctane sulfonic acid co-treated with Cellulose] results in increased expression of KLHL26 mRNA (PMID 36331819)
- [perfluorooctane sulfonic acid co-treated with Cellulose] results in increased expression of KLHL5 mRNA (PMID 36331819)
- [perfluorooctane sulfonic acid co-treated with Cellulose] results in decreased expression of KLK1B4 mRNA (PMID 36331819)
- [perfluorooctane sulfonic acid co-treated with Cellulose] results in decreased expression of KLKB1 mRNA (PMID 36331819)
- [perfluorooctane sulfonic acid co-treated with Cellulose] results in decreased expression of KMT2A mRNA (PMID 36331819)
- [perfluorooctane sulfonic acid co-treated with Cellulose] results in decreased expression of KMT2B mRNA (PMID 36331819)
- [perfluorooctane sulfonic acid co-treated with Cellulose] results in decreased expression of KMT2D mRNA (PMID 36331819)
- [perfluorooctane sulfonic acid co-treated with Cellulose] results in increased expression of KMT5A mRNA (PMID 36331819)
- [perfluorooctane sulfonic acid co-treated with Cellulose] results in decreased expression of KNG2 mRNA (PMID 36331819)
- [perfluorooctane sulfonic acid co-treated with Cellulose] results in decreased expression of KPNA1 mRNA (PMID 36331819)
- [perfluorooctane sulfonic acid co-treated with Cellulose] results in decreased expression of KPNA6 mRNA (PMID 36331819)
- [perfluorooctane sulfonic acid co-treated with Cellulose] results in increased expression of KRT18 mRNA (PMID 36331819)
- [perfluorooctane sulfonic acid co-treated with Cellulose] results in increased expression of KRT23 mRNA (PMID 36331819)
- [perfluorooctane sulfonic acid co-treated with Cellulose] results in increased expression of KRT8 mRNA (PMID 36331819)
- [perfluorooctane sulfonic acid co-treated with Cellulose] results in increased expression of KRTCAP2 mRNA (PMID 36331819)
- [perfluorooctane sulfonic acid co-treated with Cellulose] results in increased expression of KTI12 mRNA (PMID 36331819)
- [perfluorooctane sulfonic acid co-treated with Cellulose] results in increased expression of KYAT1 mRNA (PMID 36331819)
- [perfluorooctane sulfonic acid co-treated with Cellulose] results in increased expression of KYAT3 mRNA (PMID 36331819)
- [perfluorooctane sulfonic acid co-treated with Cellulose] results in decreased expression of KYNU mRNA (PMID 36331819)
- [perfluorooctane sulfonic acid co-treated with Cellulose] results in increased expression of L3HYPDH mRNA (PMID 36331819)
- [perfluorooctane sulfonic acid co-treated with Cellulose] results in decreased expression of L3MBTL3 mRNA (PMID 36331819)
- [perfluorooctane sulfonic acid co-treated with Cellulose] results in increased expression of LACC1 mRNA (PMID 36331819)
- [perfluorooctane sulfonic acid co-treated with Cellulose] results in decreased expression of LAG3 mRNA (PMID 36331819)
- [perfluorooctane sulfonic acid co-treated with Cellulose] results in decreased expression of LAMA3 mRNA (PMID 36331819)
- [perfluorooctane sulfonic acid co-treated with Cellulose] results in decreased expression of LAMB3 mRNA (PMID 36331819)
- [perfluorooctane sulfonic acid co-treated with Cellulose] results in increased expression of LAMC1 mRNA (PMID 36331819)
- [perfluorooctane sulfonic acid co-treated with Cellulose] results in decreased expression of LAMP2 mRNA (PMID 36331819)
- [perfluorooctane sulfonic acid co-treated with Cellulose] results in increased expression of LAMTOR1 mRNA (PMID 36331819)
- [perfluorooctane sulfonic acid co-treated with Cellulose] results in increased expression of LAMTOR2 mRNA (PMID 36331819)
- [perfluorooctane sulfonic acid co-treated with Cellulose] results in increased expression of LAPTM4B mRNA (PMID 36331819)
- [perfluorooctane sulfonic acid co-treated with Cellulose] results in increased expression of LARGE1 mRNA (PMID 36331819)
- [perfluorooctane sulfonic acid co-treated with Cellulose] results in decreased expression of LARP1 mRNA (PMID 36331819)
- [perfluorooctane sulfonic acid co-treated with Cellulose] results in increased expression of LAS1L mRNA (PMID 36331819)
- [perfluorooctane sulfonic acid co-treated with Cellulose] results in decreased expression of LBR mRNA (PMID 36331819)
- [perfluorooctane sulfonic acid co-treated with Cellulose] results in decreased expression of LCAT mRNA (PMID 36331819)
- [perfluorooctane sulfonic acid co-treated with Cellulose] results in decreased expression of LCOR mRNA (PMID 36331819)
- [perfluorooctane sulfonic acid co-treated with Cellulose] results in decreased expression of LDAH mRNA (PMID 36331819)
- [perfluorooctane sulfonic acid co-treated with Cellulose] results in increased expression of LDB2 mRNA (PMID 36331819)
- [perfluorooctane sulfonic acid co-treated with Cellulose] results in decreased expression of LDHA mRNA (PMID 36331819)
- [perfluorooctane sulfonic acid co-treated with Cellulose] results in decreased expression of LDHA-PS2 mRNA (PMID 36331819)
- [perfluorooctane sulfonic acid co-treated with Cellulose] results in decreased expression of LDLR mRNA (PMID 36331819)
- [perfluorooctane sulfonic acid co-treated with Cellulose] results in increased expression of LDLRAD4 mRNA (PMID 36331819)
- [perfluorooctane sulfonic acid co-treated with Cellulose] results in decreased expression of LENG9 mRNA (PMID 36331819)
- [perfluorooctane sulfonic acid co-treated with Cellulose] results in decreased expression of LEPR mRNA (PMID 36331819)
- [perfluorooctane sulfonic acid co-treated with Cellulose] results in increased expression of LEPROT mRNA (PMID 36331819)
- [perfluorooctane sulfonic acid co-treated with Cellulose] results in decreased expression of LETM1 mRNA (PMID 36331819)
- [perfluorooctane sulfonic acid co-treated with Cellulose] results in increased expression of LGALS1 mRNA (PMID 36331819)
- [perfluorooctane sulfonic acid co-treated with Cellulose] results in increased expression of LGALS3 mRNA (PMID 36331819)
- [perfluorooctane sulfonic acid co-treated with Cellulose] results in decreased expression of LGALS8 mRNA (PMID 36331819)
- [perfluorooctane sulfonic acid co-treated with Cellulose] results in decreased expression of LGALS9 mRNA (PMID 36331819)
- [perfluorooctane sulfonic acid co-treated with Cellulose] results in decreased expression of LGALSL mRNA (PMID 36331819)
- [perfluorooctane sulfonic acid co-treated with Cellulose] results in increased expression of LGMN mRNA (PMID 36331819)
- [perfluorooctane sulfonic acid co-treated with Cellulose] results in decreased expression of LGR4 mRNA (PMID 36331819)
- [perfluorooctane sulfonic acid co-treated with Cellulose] results in decreased expression of LGR5 mRNA (PMID 36331819)
- [perfluorooctane sulfonic acid co-treated with Cellulose] results in decreased expression of LHX6 mRNA (PMID 36331819)
- [perfluorooctane sulfonic acid co-treated with Cellulose] results in decreased expression of LIFR mRNA (PMID 36331819)
- [perfluorooctane sulfonic acid co-treated with Cellulose] results in increased expression of LIG1 mRNA (PMID 36331819)
- [perfluorooctane sulfonic acid co-treated with Cellulose] results in increased expression of LIMD2 mRNA (PMID 36331819)
- [perfluorooctane sulfonic acid co-treated with Cellulose] results in increased expression of LIMK1 mRNA (PMID 36331819)
- [perfluorooctane sulfonic acid co-treated with Cellulose] results in decreased expression of LIN7A mRNA (PMID 36331819)
- [perfluorooctane sulfonic acid co-treated with Cellulose] results in decreased expression of LIPA mRNA (PMID 36331819)
- [perfluorooctane sulfonic acid co-treated with Cellulose] results in decreased expression of LIPC mRNA (PMID 36331819)
- [perfluorooctane sulfonic acid co-treated with Cellulose] results in decreased expression of LIPG mRNA (PMID 36331819)
- [perfluorooctane sulfonic acid co-treated with Cellulose] results in decreased expression of LITAF mRNA (PMID 36331819)
- [perfluorooctane sulfonic acid co-treated with Cellulose] results in decreased expression of LITAFD mRNA (PMID 36331819)
- [perfluorooctane sulfonic acid co-treated with Cellulose] results in decreased expression of LMAN2L mRNA (PMID 36331819)
- [perfluorooctane sulfonic acid co-treated with Cellulose] results in increased expression of LMNA mRNA (PMID 36331819)
- [perfluorooctane sulfonic acid co-treated with Cellulose] results in increased expression of LMNB2 mRNA (PMID 36331819)
- [perfluorooctane sulfonic acid co-treated with Cellulose] results in decreased expression of LMO2 mRNA (PMID 36331819)
- [perfluorooctane sulfonic acid co-treated with Cellulose] results in decreased expression of LMTK2 mRNA (PMID 36331819)
- [perfluorooctane sulfonic acid co-treated with Cellulose] results in decreased expression of LNCPPARA mRNA (PMID 36331819)
- [perfluorooctane sulfonic acid co-treated with Cellulose] results in decreased expression of LNPEP mRNA (PMID 36331819)
- [perfluorooctane sulfonic acid co-treated with Cellulose] results in increased expression of LONP1 mRNA (PMID 36331819)
- [perfluorooctane sulfonic acid co-treated with Cellulose] results in increased expression of LOXL2 mRNA (PMID 36331819)
- [perfluorooctane sulfonic acid co-treated with Cellulose] results in decreased expression of LOXL4 mRNA (PMID 36331819)
- [perfluorooctane sulfonic acid co-treated with Cellulose] results in increased expression of LPAR3 mRNA (PMID 36331819)
- [perfluorooctane sulfonic acid co-treated with Cellulose] results in decreased expression of LPAR6 mRNA (PMID 36331819)
- [perfluorooctane sulfonic acid co-treated with Cellulose] results in increased expression of LPCAT3 mRNA (PMID 36331819)
- [perfluorooctane sulfonic acid co-treated with Cellulose] results in decreased expression of LPGAT1 mRNA (PMID 36331819)
- [perfluorooctane sulfonic acid co-treated with Cellulose] results in decreased expression of LPIN1 mRNA (PMID 36331819)
- [perfluorooctane sulfonic acid co-treated with Cellulose] results in decreased expression of LPIN2 mRNA (PMID 36331819)
- [perfluorooctane sulfonic acid co-treated with Cellulose] results in increased expression of LPIN3 mRNA (PMID 36331819)
- [perfluorooctane sulfonic acid co-treated with Cellulose] results in increased expression of LPL mRNA (PMID 36331819)
- [perfluorooctane sulfonic acid co-treated with Cellulose] results in decreased expression of LRFN3 mRNA (PMID 36331819)
- [perfluorooctane sulfonic acid co-treated with Cellulose] results in decreased expression of LRG1 mRNA (PMID 36331819)
- [perfluorooctane sulfonic acid co-treated with Cellulose] results in decreased expression of LRIT1 mRNA (PMID 36331819)
- [perfluorooctane sulfonic acid co-treated with Cellulose] results in decreased expression of LRP1 mRNA (PMID 36331819)
- [perfluorooctane sulfonic acid co-treated with Cellulose] results in decreased expression of LRP2 mRNA (PMID 36331819)
- [perfluorooctane sulfonic acid co-treated with Cellulose] results in increased expression of LRP3 mRNA (PMID 36331819)
- [perfluorooctane sulfonic acid co-treated with Cellulose] results in decreased expression of LRP5 mRNA (PMID 36331819)
- [perfluorooctane sulfonic acid co-treated with Cellulose] results in decreased expression of LRP6 mRNA (PMID 36331819)
- [perfluorooctane sulfonic acid co-treated with Cellulose] results in increased expression of LRPPRC mRNA (PMID 36331819)
- [perfluorooctane sulfonic acid co-treated with Cellulose] results in decreased expression of LRRC15 mRNA (PMID 36331819)
- [perfluorooctane sulfonic acid co-treated with Cellulose] results in decreased expression of LRRC18 mRNA (PMID 36331819)
- [perfluorooctane sulfonic acid co-treated with Cellulose] results in increased expression of LRRC19 mRNA (PMID 36331819)
- [perfluorooctane sulfonic acid co-treated with Cellulose] results in increased expression of LRRC25 mRNA (PMID 36331819)
- [perfluorooctane sulfonic acid co-treated with Cellulose] results in increased expression of LRRC28 mRNA (PMID 36331819)
- [perfluorooctane sulfonic acid co-treated with Cellulose] results in decreased expression of LRRC29 mRNA (PMID 36331819)
- [perfluorooctane sulfonic acid co-treated with Cellulose] results in decreased expression of LRRC3 mRNA (PMID 36331819)
- [perfluorooctane sulfonic acid co-treated with Cellulose] results in increased expression of LRRC46 mRNA (PMID 36331819)
- [perfluorooctane sulfonic acid co-treated with Cellulose] results in increased expression of LRRC51 mRNA (PMID 36331819)
- [perfluorooctane sulfonic acid co-treated with Cellulose] results in increased expression of LRRC58 mRNA (PMID 36331819)
- [perfluorooctane sulfonic acid co-treated with Cellulose] results in increased expression of LRRC8A mRNA (PMID 36331819)
- [perfluorooctane sulfonic acid co-treated with Cellulose] results in increased expression of LRRC8E mRNA (PMID 36331819)
- [perfluorooctane sulfonic acid co-treated with Cellulose] results in decreased expression of LRRD1 mRNA (PMID 36331819)
- [perfluorooctane sulfonic acid co-treated with Cellulose] results in decreased expression of LRRFIP1 mRNA (PMID 36331819)
- [perfluorooctane sulfonic acid co-treated with Cellulose] results in decreased expression of LRTM1 mRNA (PMID 36331819)
- [perfluorooctane sulfonic acid co-treated with Cellulose] results in increased expression of LRTM2 mRNA (PMID 36331819)
- [perfluorooctane sulfonic acid co-treated with Cellulose] results in increased expression of LSM10 mRNA (PMID 36331819)
- [perfluorooctane sulfonic acid co-treated with Cellulose] results in increased expression of LSM12 mRNA (PMID 36331819)
- [perfluorooctane sulfonic acid co-treated with Cellulose] results in increased expression of LSM7 mRNA (PMID 36331819)
- [perfluorooctane sulfonic acid co-treated with Cellulose] results in increased expression of LSM8 mRNA (PMID 36331819)
- [perfluorooctane sulfonic acid co-treated with Cellulose] results in increased expression of LTBP1 mRNA (PMID 36331819)
- [perfluorooctane sulfonic acid co-treated with Cellulose] results in increased expression of LTBP2 mRNA (PMID 36331819)
- [perfluorooctane sulfonic acid co-treated with Cellulose] results in decreased expression of LUC7L2 mRNA (PMID 36331819)
- [perfluorooctane sulfonic acid co-treated with Cellulose] results in decreased expression of LURAP1 mRNA (PMID 36331819)
- [perfluorooctane sulfonic acid co-treated with Cellulose] results in decreased expression of LURAP1L mRNA (PMID 36331819)
- [perfluorooctane sulfonic acid co-treated with Cellulose] results in increased expression of LY6D mRNA (PMID 36331819)
- [perfluorooctane sulfonic acid co-treated with Cellulose] results in increased expression of LYPLAL1 mRNA (PMID 36331819)
- [perfluorooctane sulfonic acid co-treated with Cellulose] results in increased expression of LYRM2 mRNA (PMID 36331819)
- [perfluorooctane sulfonic acid co-treated with Cellulose] results in increased expression of LYRM4 mRNA (PMID 36331819)
- [perfluorooctane sulfonic acid co-treated with Cellulose] results in increased expression of LYRM7 mRNA (PMID 36331819)
- [perfluorooctane sulfonic acid co-treated with Cellulose] results in decreased expression of LYSMD1 mRNA (PMID 36331819)
- [perfluorooctane sulfonic acid co-treated with Cellulose] results in increased expression of LYSMD2 mRNA (PMID 36331819)
- [perfluorooctane sulfonic acid co-treated with Cellulose] results in decreased expression of LYSMD4 mRNA (PMID 36331819)
- [perfluorooctane sulfonic acid co-treated with Cellulose] results in increased expression of LYVE1 mRNA (PMID 36331819)
- [perfluorooctane sulfonic acid co-treated with Cellulose] results in increased expression of LYZ2 mRNA (PMID 36331819)
- [perfluorooctane sulfonic acid co-treated with Cellulose] results in increased expression of M6PR mRNA (PMID 36331819)
- [perfluorooctane sulfonic acid co-treated with Cellulose] results in decreased expression of MACF1 mRNA (PMID 36331819)
- [perfluorooctane sulfonic acid co-treated with Cellulose] results in decreased expression of MACIR mRNA (PMID 36331819)
- [perfluorooctane sulfonic acid co-treated with Cellulose] results in increased expression of MAD2L1 mRNA (PMID 36331819)
- [perfluorooctane sulfonic acid co-treated with Cellulose] results in increased expression of MAD2L1BP mRNA (PMID 36331819)
- [perfluorooctane sulfonic acid co-treated with Cellulose] results in decreased expression of MADD mRNA (PMID 36331819)
